Relations of Homo sapiens CFAP46 in Comparative Toxicogenomics Database, through Pathway Commons
Pathway Commons computed the links between genes from records about chemicals. Many just mean that two genes share a chemical or a treatment in the cited papers.

CFAP46 has its expression controlled by NOG [PMID 27188386].
CFAP46 has its state changed by CXCL8 [PMID 25435355, 28238931]; HSPA1A [PMID 25435355, 31730894].
CFAP46 is affected by 2-palmitoylglycerol [PMID 37199045]; 4,4'-sulfonyldiphenol [PMID 31601247]; Aflatoxin B2 alpha [PMID 30157460]; N(alpha)-methyl-L-tryptophan [PMID 31054353]; S-(1,2-dichlorovinyl)-L-cysteine [PMID 35811015]; aflatoxin B1 [PMID 30157460]; benzo[a]pyrene [PMID 25435355, 27901495]; benzo[e]pyrene [PMID 30157460]; bisphenol A [PMID 31601247]; dorsomorphin [PMID 27188386]; fonofos [PMID 22847954]; fulvestrant [PMID 31601247]; lipopolysaccharide [PMID 35811015]; methapyrilene [PMID 30157460]; methotrexate [PMID 24449571]; parathion [PMID 22847954]; terbufos [PMID 22847954]; testosterone [PMID 33359661]; valproic acid [PMID 23179753, 26272509, 27188386, 28001369, 29154799]; vorinostat [PMID 27188386].